Pathway: malonyl-CoA biosynthesis
Organism: Syntrophotalea carbinolica (strain DSM 2380 / NBRC 103641 / GraBd1) (Pelobacter carbinolicus)

Class: Lipid metabolism

Sub-pathway: malonyl-CoA from acetyl-CoA
Step 1 of 1: Acetyl-coenzyme A carboxylase carboxyl transferase subunit alpha, gene accA (Pcar_1223), UniProt Q3A585, EC 2.1.3.15
  N(6)-carboxybiotinyl-L-lysyl-[protein] + acetyl-CoA = N(6)-biotinyl-L-lysyl-[protein] + malonyl-CoA [RHEA:54728]
  Location: Cytoplasm
  Function: Component of the acetyl coenzyme A carboxylase (ACC) complex. First, biotin carboxylase catalyzes the carboxylation of biotin on its carrier protein (BCCP) and then the CO(2) group is transferred by the carboxyltransferase to acetyl-CoA to form malonyl-CoA.
  Evidence for the pathway: by sequence model
Step 1 of 1: Acetyl-coenzyme A carboxylase carboxyl transferase subunit beta, gene accD (Pcar_0737), UniProt Q3A6L1, EC 2.1.3.15
  N(6)-carboxybiotinyl-L-lysyl-[protein] + acetyl-CoA = N(6)-biotinyl-L-lysyl-[protein] + malonyl-CoA [RHEA:54728]
  Cofactors: Zn(2+)
  Location: Cytoplasm
  Function: Component of the acetyl coenzyme A carboxylase (ACC) complex. Biotin carboxylase (BC) catalyzes the carboxylation of biotin on its carrier protein (BCCP) and then the CO(2) group is transferred by the transcarboxylase to acetyl-CoA to form malonyl-CoA.
  Evidence for the pathway: by sequence model
